Chorismate synthase (gene AROC, UniProt Q5PCX2, HMDBP12870); also called CS, 5-enolpyruvylshikimate-3-phosphate phospholyase

Organism: Salmonella enterica subsp. enterica serovar Paratyphi A str. ATCC 9150
EC: 4.2.3.5
Specific function: Catalyzes the anti-1,4-elimination of the C-3 phosphate and the C-6 proR hydrogen from 5-enolpyruvylshikimate-3-phosphate (EPSP) to yield chorismate, which is the branch point compound that serves as the starting substrate for the three terminal pathways of aromatic amino acid biosynthesis. This reaction introduces a second double bond into the aromatic ring system.
Domains: Chorismate_synt (PF01264)

Associated metabolites:
D-Erythrose

Pathways:
Biosynthesis of amino acids (map01230); Biosynthesis of secondary metabolites (map01110); chorismate biosynthesis; Phenylalanine, tyrosine and tryptophan biosynthesis (map00400)

Gene Ontology:
Biological process: cellular amino acid biosynthetic process; aromatic amino acid family biosynthetic process; chorismate biosynthetic process
Molecular function: chorismate synthase activity

References:
PMID 15531882